A drug group

The drug group described above: Levoleucovorin
KEGG drug group DG03003
Also called: Levofolinate

## Members
- D04715  Levoleucovorin calcium (USAN); Calcium levofolinate (INN); Levofolinate calcium (JAN)  <JP/US>
- D11394  Sodium levofolinate  <US>
- D11555  Calcium levofolinate hydrate (JP17)  <US>
